iCHOv1_DG44: Transport, extracellular (part 1 of 5)
Organism: Cricetulus griseus
773 reactions and 134 genes.
The model file names no subsystems; reactions are grouped by the subsystem or pathway that their identifiers have in BiGG, VMH, KEGG or MetaCyc, so a group may be only a fragment of its pathway.

1. Biotin reversible transport via sodium symport (BTNt3)
   Biotin [extracellular space] + Sodium [extracellular space] ⇌ Biotin [cytosol] + Sodium [cytosol]

2. Biotin uptake (BTNt2i)
   Biotin [extracellular space] + H+ [extracellular space] ⇌ Biotin [cytosol] + H+ [cytosol]
   Genes: Slc16a1

3. Biotin transport via sodium symport (BTNt3i)
   ATP [cytosol] + Biotin [extracellular space] + H2O [cytosol] + 2 Sodium [extracellular space] → ADP [cytosol] + Biotin [cytosol] + H+ [cytosol] + 2 Sodium [cytosol] + Phosphate [cytosol]
   Genes: Slc5a6

4. Butyrate transport via proton symport, reversible (BUTt2r)
   Butyrate (n-C4:0) [extracellular space] + H+ [extracellular space] ⇌ Butyrate (n-C4:0) [cytosol] + H+ [cytosol]
   Genes: Slc16a1

5. Hydrolysis of cholesterol ester by cholesterol esterase (CHOLESTle), EC 3.1.1.13
   H2O + Cholesterol ester → Rtotal c + Chsterol c + H+  (extracellular space)
   Genes: Lipa

6. Uptake of Rtotal by enterocytes (RTOTALFATPc)
   Rtotal c [extracellular space] + ATP [cytosol] + CoA [cytosol] → Rtotalcoa c [cytosol] + AMP [cytosol] + Diphosphate [cytosol]

7. RTOTAL transport (RTOTALt)
   Rtotal c [extracellular space] ⇌ Rtotal c [cytosol]

8. CHOLESTTDe vesicular transport (CHOLESTTDe)
   Chsterol c [cytosol] ⇌ Chsterol c [extracellular space]

9. CO2 transporter via diffusion (CO2t)
   CO2 [extracellular space] ⇌ CO2 [cytosol]
   Genes: Aqp1 (can also be spontaneous)

10. Maltose transport (uniport) (MALTt1r)
   Maltose [extracellular space] ⇌ Maltose [cytosol]
   Genes: LOC100770570

11. D-mannose transport via sodium cotransport (MANt4)
   D-Mannose [extracellular space] + Sodium [extracellular space] ⇌ D-Mannose [cytosol] + Sodium [cytosol]
   Genes: Slc5a9 or Slc5a10

12. L-methionine transport in via sodium symport (METt4)
   L-Methionine [extracellular space] + Sodium [extracellular space] → L-Methionine [cytosol] + Sodium [cytosol]
   Genes: Slc38a1 or Slc38a2 or Slc38a4 or Slc6a14 or Slc6a15 or Slc6a17 or Slc6a18 or Slc6a19

13. L-methionine transport via diffusion (extracellular to cytosol) (METtec)
   L-Methionine [extracellular space] ⇌ L-Methionine [cytosol]

14. Sodium proton antiporter  HNA is 11 (NAt3_1)
   H+ [extracellular space] + Sodium [cytosol] ⇌ H+ [cytosol] + Sodium [extracellular space]
   Genes: Slc9a3 or Slc9a2 or Slc9a1 or Slc9a4 or Slc9a5 or Slc9a6 or Slc9a7 or Slc9a8 or Slc9a9

15. D lactate transport via proton symport (D_LACt2)
   H+ [extracellular space] + D-Lactate [extracellular space] ⇌ H+ [cytosol] + D-Lactate [cytosol]
   Genes: Slc16a7 or Slc16a1 or Slc16a8 or Slc16a3

16. Sodium/ammonium proton antiporter (NAt5)
   Sodium [cytosol] + Ammonium [extracellular space] ⇌ Sodium [extracellular space] + Ammonium [cytosol]
   Genes: Slc9a3 or Slc9a2 or Slc9a1 or Slc9a4

17. Ornithine transport via diffusion (ORNt)
   Ornithine [extracellular space] ⇌ Ornithine [cytosol]
   Genes: Slc7a1 or Slc7a2 or Slc7a3

18. DEBRISOQUINEt
   Debrisoquine c [extracellular space] ⇌ Debrisoquine c [cytosol]
   Genes: Slc22a2

19. Phosphatidylethanolamine flippase (PEFLIP_cho)
   ATP [cytosol] + H2O [cytosol] + Phosphatidylethanolamine [extracellular space] → ADP [cytosol] + H+ [cytosol] + Phosphatidylethanolamine [cytosol] + Phosphate [cytosol]
   Genes: (Atp8a2 and Cdc50a) or (Atp8b1 and Cdc50a) or (Atp8a1 and Cdc50a) or (Atp8b1 and Cdc50b) or (Atp8a1 and Cdc50b)

20. Phosphatidylethanolamine transport (PEt_cho)
   Phosphatidylethanolamine [extracellular space] ⇌ Phosphatidylethanolamine [cytosol]

21. L-phenylalanine transport via diffusion (extracellular to cytosol) (PHEtec)
   L-Phenylalanine [extracellular space] ⇌ L-Phenylalanine [cytosol]

22. Phosphate transport in/out via two Na+ symporter (PIt9)
   2 Sodium [extracellular space] + Phosphate [extracellular space] ⇌ 2 Sodium [cytosol] + Phosphate [cytosol]
   Genes: Slc34a3 or Slc20a2 or Slc20a1

23. Prostaglandin uniport (PROSTGF2t)
   Prostaglandin F2alpha [extracellular space] ⇌ Prostaglandin F2alpha [cytosol]
   Genes: Slc22a2 or Slc22a1

24. Resistance-Nodulation-Cell Division (RND) TCDB:2.A.60.1.2 (r2331)
   Reduced glutathione [cytosol] + Bicarbonate [cytosol] + Prostaglandin F2alpha [extracellular space] ⇌ Reduced glutathione [extracellular space] + Bicarbonate [extracellular space] + Prostaglandin F2alpha [cytosol]

25. Resistance-Nodulation-Cell Division (RND) TCDB:2.A.60.1.2 (r2315)
   Reduced glutathione [cytosol] + Bicarbonate [cytosol] + W-hydroxyl arachidonic acid [extracellular space] ⇌ Reduced glutathione [extracellular space] + Bicarbonate [extracellular space] + W-hydroxyl arachidonic acid [cytosol]

26. Resistance-Nodulation-Cell Division (RND) TCDB:2.A.60.1.14 (r2139)
   Cholate c [extracellular space] + Reduced glutathione [cytosol] + Bicarbonate [cytosol] ⇌ Cholate c [cytosol] + Reduced glutathione [extracellular space] + Bicarbonate [extracellular space]

27. Cholate transport via bicarbonate countertransport (CHOLATEt)
   Cholate c [extracellular space] + Bicarbonate [cytosol] ⇌ Cholate c [cytosol] + Bicarbonate [extracellular space]
   Genes: LOC100771487 or Slco1b3 or LOC100771780

28. ABC bile acid transporter (CHOLATEt3)
   ATP [cytosol] + Cholate c [cytosol] + H2O [cytosol] → ADP [cytosol] + Cholate c [extracellular space] + H+ [cytosol] + Phosphate [cytosol]
   Genes: Abcc3 or Abcb11

29. Resistance-Nodulation-Cell Division (RND) TCDB:2.A.60.1.14 (r2151)
   Glutathionyl-leuc4 [cytosol] + Cholate c [extracellular space] + Bicarbonate [cytosol] ⇌ Glutathionyl-leuc4 [extracellular space] + Cholate c [cytosol] + Bicarbonate [extracellular space]

30. Resistance-Nodulation-Cell Division (RND) TCDB:2.A.60.1.5 (r2236)
   Glutathionyl-leuc4 [cytosol] + Bicarbonate [cytosol] + W-hydroxyl arachidonic acid [extracellular space] ⇌ Glutathionyl-leuc4 [extracellular space] + Bicarbonate [extracellular space] + W-hydroxyl arachidonic acid [cytosol]

31. Resistance-Nodulation-Cell Division (RND) TCDB:2.A.60.1.14 (r2203)
   Glutathionyl-leuc4 [cytosol] + Bilirubin cytosol [extracellular space] + Bicarbonate [cytosol] ⇌ Glutathionyl-leuc4 [extracellular space] + Bilirubin cytosol [cytosol] + Bicarbonate [extracellular space]

32. Resistance-Nodulation-Cell Division (RND) TCDB:2.A.60.1.14 (r2154)
   Glutathionyl-leuc4 [cytosol] + Glycocholate [extracellular space] + Bicarbonate [cytosol] ⇌ Glutathionyl-leuc4 [extracellular space] + Glycocholate [cytosol] + Bicarbonate [extracellular space]

33. Resistance-Nodulation-Cell Division (RND) TCDB:2.A.60.1.14 (r2157)
   Chenodeoxycholate [extracellular space] + Glutathionyl-leuc4 [cytosol] + Bicarbonate [cytosol] ⇌ Chenodeoxycholate [cytosol] + Glutathionyl-leuc4 [extracellular space] + Bicarbonate [extracellular space]

34. ATP-binding Cassette (ABC) TCDB:3.A.1.208.2 (r0993)
   Chenodeoxycholate [cytosol] + ATP [cytosol] + H2O [cytosol] → Chenodeoxycholate [extracellular space] + ADP [cytosol] + H+ [cytosol] + Phosphate [cytosol]

35. Glycoside-Pentoside-Hexuronide (GPH):Cation Symporter TCDB:2.A.28.1.1 (r1495)
   Chenodeoxycholate [extracellular space] + 2 Sodium [extracellular space] → Chenodeoxycholate [cytosol] + 2 Sodium [cytosol]

36. Resistance-Nodulation-Cell Division (RND) TCDB:2.A.60.1.14 (r2158)
   Chenodeoxycholate [extracellular space] + S-glutathionyl-2-4-dinitrobenzene [cytosol] + Bicarbonate [cytosol] ⇌ Chenodeoxycholate [cytosol] + S-glutathionyl-2-4-dinitrobenzene [extracellular space] + Bicarbonate [extracellular space]

37. Resistance-Nodulation-Cell Division (RND) TCDB:2.A.60.1.14 (r2159)
   Chenodeoxycholate [extracellular space] + S-glutathionyl-ethacrynic-acid [cytosol] + Bicarbonate [cytosol] ⇌ Chenodeoxycholate [cytosol] + S-glutathionyl-ethacrynic-acid [extracellular space] + Bicarbonate [extracellular space]

38. Resistance-Nodulation-Cell Division (RND) TCDB:2.A.60.1.5 (r2238)
   S-glutathionyl-ethacrynic-acid [cytosol] + Bicarbonate [cytosol] + W-hydroxyl arachidonic acid [extracellular space] ⇌ S-glutathionyl-ethacrynic-acid [extracellular space] + Bicarbonate [extracellular space] + W-hydroxyl arachidonic acid [cytosol]

39. Resistance-Nodulation-Cell Division (RND) TCDB:2.A.60.1.14 (r2153)
   S-glutathionyl-ethacrynic-acid [cytosol] + Cholate c [extracellular space] + Bicarbonate [cytosol] ⇌ S-glutathionyl-ethacrynic-acid [extracellular space] + Cholate c [cytosol] + Bicarbonate [extracellular space]

40. Resistance-Nodulation-Cell Division (RND) TCDB:2.A.60.1.14 (r2156)
   S-glutathionyl-ethacrynic-acid [cytosol] + Glycocholate [extracellular space] + Bicarbonate [cytosol] ⇌ S-glutathionyl-ethacrynic-acid [extracellular space] + Glycocholate [cytosol] + Bicarbonate [extracellular space]

41. Resistance-Nodulation-Cell Division (RND) TCDB:2.A.60.1.14 (r2162)
   S-glutathionyl-ethacrynic-acid [cytosol] + Bicarbonate [cytosol] + Taurocholic acid [extracellular space] ⇌ S-glutathionyl-ethacrynic-acid [extracellular space] + Bicarbonate [extracellular space] + Taurocholic acid [cytosol]

42. Resistance-Nodulation-Cell Division (RND) TCDB:2.A.60.1.14 (r2165)
   S-glutathionyl-ethacrynic-acid [cytosol] + Bicarbonate [cytosol] + Taurochenodeoxycholate [extracellular space] ⇌ S-glutathionyl-ethacrynic-acid [extracellular space] + Bicarbonate [extracellular space] + Taurochenodeoxycholate [cytosol]

43. Resistance-Nodulation-Cell Division (RND) TCDB:2.A.60.1.14 (r2205)
   S-glutathionyl-ethacrynic-acid [cytosol] + Bilirubin cytosol [extracellular space] + Bicarbonate [cytosol] ⇌ S-glutathionyl-ethacrynic-acid [extracellular space] + Bilirubin cytosol [cytosol] + Bicarbonate [extracellular space]

44. Resistance-Nodulation-Cell Division (RND) TCDB:2.A.60.1.14 (r2168)
   Lithocholate [extracellular space] + S-glutathionyl-ethacrynic-acid [cytosol] + Bicarbonate [cytosol] ⇌ Lithocholate [cytosol] + S-glutathionyl-ethacrynic-acid [extracellular space] + Bicarbonate [extracellular space]

45. Resistance-Nodulation-Cell Division (RND) TCDB:2.A.60.1.14 (r2143)
   Lithocholate [extracellular space] + Reduced glutathione [cytosol] + Bicarbonate [cytosol] ⇌ Lithocholate [cytosol] + Reduced glutathione [extracellular space] + Bicarbonate [extracellular space]

46. Resistance-Nodulation-Cell Division (RND) TCDB:2.A.60.1.14 (r2166)
   Lithocholate [extracellular space] + Glutathionyl-leuc4 [cytosol] + Bicarbonate [cytosol] ⇌ Lithocholate [cytosol] + Glutathionyl-leuc4 [extracellular space] + Bicarbonate [extracellular space]

47. Resistance-Nodulation-Cell Division (RND) TCDB:2.A.60.1.14 (r2167)
   Lithocholate [extracellular space] + S-glutathionyl-2-4-dinitrobenzene [cytosol] + Bicarbonate [cytosol] ⇌ Lithocholate [cytosol] + S-glutathionyl-2-4-dinitrobenzene [extracellular space] + Bicarbonate [extracellular space]

48. Resistance-Nodulation-Cell Division (RND) TCDB:2.A.60.1.5 (r2237)
   S-glutathionyl-2-4-dinitrobenzene [cytosol] + Bicarbonate [cytosol] + W-hydroxyl arachidonic acid [extracellular space] ⇌ S-glutathionyl-2-4-dinitrobenzene [extracellular space] + Bicarbonate [extracellular space] + W-hydroxyl arachidonic acid [cytosol]

49. Resistance-Nodulation-Cell Division (RND) TCDB:2.A.60.1.14 (r2152)
   S-glutathionyl-2-4-dinitrobenzene [cytosol] + Cholate c [extracellular space] + Bicarbonate [cytosol] ⇌ S-glutathionyl-2-4-dinitrobenzene [extracellular space] + Cholate c [cytosol] + Bicarbonate [extracellular space]

50. Resistance-Nodulation-Cell Division (RND) TCDB:2.A.60.1.14 (r2155)
   S-glutathionyl-2-4-dinitrobenzene [cytosol] + Glycocholate [extracellular space] + Bicarbonate [cytosol] ⇌ S-glutathionyl-2-4-dinitrobenzene [extracellular space] + Glycocholate [cytosol] + Bicarbonate [extracellular space]

51. Resistance-Nodulation-Cell Division (RND) TCDB:2.A.60.1.14 (r2204)
   S-glutathionyl-2-4-dinitrobenzene [cytosol] + Bilirubin cytosol [extracellular space] + Bicarbonate [cytosol] ⇌ S-glutathionyl-2-4-dinitrobenzene [extracellular space] + Bilirubin cytosol [cytosol] + Bicarbonate [extracellular space]

52. Resistance-Nodulation-Cell Division (RND) TCDB:2.A.60.1.14 (r2161)
   S-glutathionyl-2-4-dinitrobenzene [cytosol] + Bicarbonate [cytosol] + Taurocholic acid [extracellular space] ⇌ S-glutathionyl-2-4-dinitrobenzene [extracellular space] + Bicarbonate [extracellular space] + Taurocholic acid [cytosol]

53. Resistance-Nodulation-Cell Division (RND) TCDB:2.A.60.1.14 (r2164)
   S-glutathionyl-2-4-dinitrobenzene [cytosol] + Bicarbonate [cytosol] + Taurochenodeoxycholate [extracellular space] ⇌ S-glutathionyl-2-4-dinitrobenzene [extracellular space] + Bicarbonate [extracellular space] + Taurochenodeoxycholate [cytosol]

54. Resistance-Nodulation-Cell Division (RND) TCDB:2.A.60.1.14 (r2207)
   S-glutathionyl-2-4-dinitrobenzene [cytosol] + Bicarbonate [cytosol] + L-Thyroxine [extracellular space] ⇌ S-glutathionyl-2-4-dinitrobenzene [extracellular space] + Bicarbonate [extracellular space] + L-Thyroxine [cytosol]

55. Resistance-Nodulation-Cell Division (RND) TCDB:2.A.60.1.5 (r2303)
   S-glutathionyl-2-4-dinitrobenzene [cytosol] + Bicarbonate [cytosol] + Prostaglandin H2 [extracellular space] ⇌ S-glutathionyl-2-4-dinitrobenzene [extracellular space] + Bicarbonate [extracellular space] + Prostaglandin H2 [cytosol]

56. Resistance-Nodulation-Cell Division (RND) TCDB:2.A.60.1.5 (r2306)
   S-glutathionyl-2-4-dinitrobenzene [cytosol] + Bicarbonate [cytosol] + Prostaglandin I2 [extracellular space] ⇌ S-glutathionyl-2-4-dinitrobenzene [extracellular space] + Bicarbonate [extracellular space] + Prostaglandin I2 [cytosol]

57. Resistance-Nodulation-Cell Division (RND) TCDB:2.A.60.1.14 (r2170)
   Taurolithocholate [extracellular space] + S-glutathionyl-2-4-dinitrobenzene [cytosol] + Bicarbonate [cytosol] ⇌ Taurolithocholate [cytosol] + S-glutathionyl-2-4-dinitrobenzene [extracellular space] + Bicarbonate [extracellular space]

58. Resistance-Nodulation-Cell Division (RND) TCDB:2.A.60.1.14 (r2144)
   Taurolithocholate [extracellular space] + Reduced glutathione [cytosol] + Bicarbonate [cytosol] ⇌ Taurolithocholate [cytosol] + Reduced glutathione [extracellular space] + Bicarbonate [extracellular space]

59. Resistance-Nodulation-Cell Division (RND) TCDB:2.A.60.1.14 (r2169)
   Taurolithocholate [extracellular space] + Glutathionyl-leuc4 [cytosol] + Bicarbonate [cytosol] ⇌ Taurolithocholate [cytosol] + Glutathionyl-leuc4 [extracellular space] + Bicarbonate [extracellular space]

60. Resistance-Nodulation-Cell Division (RND) TCDB:2.A.60.1.14 (r2171)
   Taurolithocholate [extracellular space] + S-glutathionyl-ethacrynic-acid [cytosol] + Bicarbonate [cytosol] ⇌ Taurolithocholate [cytosol] + S-glutathionyl-ethacrynic-acid [extracellular space] + Bicarbonate [extracellular space]

61. Resistance-Nodulation-Cell Division (RND) TCDB:2.A.60.1.14 (r2208)
   S-glutathionyl-ethacrynic-acid [cytosol] + Bicarbonate [cytosol] + L-Thyroxine [extracellular space] ⇌ S-glutathionyl-ethacrynic-acid [extracellular space] + Bicarbonate [extracellular space] + L-Thyroxine [cytosol]

62. Resistance-Nodulation-Cell Division (RND) TCDB:2.A.60.1.5 (r2304)
   S-glutathionyl-ethacrynic-acid [cytosol] + Bicarbonate [cytosol] + Prostaglandin H2 [extracellular space] ⇌ S-glutathionyl-ethacrynic-acid [extracellular space] + Bicarbonate [extracellular space] + Prostaglandin H2 [cytosol]

63. Resistance-Nodulation-Cell Division (RND) TCDB:2.A.60.1.5 (r2307)
   S-glutathionyl-ethacrynic-acid [cytosol] + Bicarbonate [cytosol] + Prostaglandin I2 [extracellular space] ⇌ S-glutathionyl-ethacrynic-acid [extracellular space] + Bicarbonate [extracellular space] + Prostaglandin I2 [cytosol]

64. Resistance-Nodulation-Cell Division (RND) TCDB:2.A.60.1.14 (r2174)
   Glycolithocholate [extracellular space] + S-glutathionyl-ethacrynic-acid [cytosol] + Bicarbonate [cytosol] ⇌ Glycolithocholate [cytosol] + S-glutathionyl-ethacrynic-acid [extracellular space] + Bicarbonate [extracellular space]

65. Resistance-Nodulation-Cell Division (RND) TCDB:2.A.60.1.14 (r2145)
   Glycolithocholate [extracellular space] + Reduced glutathione [cytosol] + Bicarbonate [cytosol] ⇌ Glycolithocholate [cytosol] + Reduced glutathione [extracellular space] + Bicarbonate [extracellular space]

66. Resistance-Nodulation-Cell Division (RND) TCDB:2.A.60.1.14 (r2172)
   Glycolithocholate [extracellular space] + Glutathionyl-leuc4 [cytosol] + Bicarbonate [cytosol] ⇌ Glycolithocholate [cytosol] + Glutathionyl-leuc4 [extracellular space] + Bicarbonate [extracellular space]

67. Resistance-Nodulation-Cell Division (RND) TCDB:2.A.60.1.14 (r2173)
   Glycolithocholate [extracellular space] + S-glutathionyl-2-4-dinitrobenzene [cytosol] + Bicarbonate [cytosol] ⇌ Glycolithocholate [cytosol] + S-glutathionyl-2-4-dinitrobenzene [extracellular space] + Bicarbonate [extracellular space]

68. Resistance-Nodulation-Cell Division (RND) TCDB:2.A.60.1.14 (r2176)
   Ursodeoxycholate [extracellular space] + S-glutathionyl-2-4-dinitrobenzene [cytosol] + Bicarbonate [cytosol] ⇌ Ursodeoxycholate [cytosol] + S-glutathionyl-2-4-dinitrobenzene [extracellular space] + Bicarbonate [extracellular space]

69. Resistance-Nodulation-Cell Division (RND) TCDB:2.A.60.1.14 (r2146)
   Ursodeoxycholate [extracellular space] + Reduced glutathione [cytosol] + Bicarbonate [cytosol] ⇌ Ursodeoxycholate [cytosol] + Reduced glutathione [extracellular space] + Bicarbonate [extracellular space]

70. Resistance-Nodulation-Cell Division (RND) TCDB:2.A.60.1.14 (r2175)
   Ursodeoxycholate [extracellular space] + Glutathionyl-leuc4 [cytosol] + Bicarbonate [cytosol] ⇌ Ursodeoxycholate [cytosol] + Glutathionyl-leuc4 [extracellular space] + Bicarbonate [extracellular space]

71. Resistance-Nodulation-Cell Division (RND) TCDB:2.A.60.1.14 (r2177)
   Ursodeoxycholate [extracellular space] + S-glutathionyl-ethacrynic-acid [cytosol] + Bicarbonate [cytosol] ⇌ Ursodeoxycholate [cytosol] + S-glutathionyl-ethacrynic-acid [extracellular space] + Bicarbonate [extracellular space]

72. Resistance-Nodulation-Cell Division (RND) TCDB:2.A.60.1.14 (r2180)
   Tauroursodeoxycholate [extracellular space] + S-glutathionyl-ethacrynic-acid [cytosol] + Bicarbonate [cytosol] ⇌ Tauroursodeoxycholate [cytosol] + S-glutathionyl-ethacrynic-acid [extracellular space] + Bicarbonate [extracellular space]

73. Resistance-Nodulation-Cell Division (RND) TCDB:2.A.60.1.14 (r2147)
   Tauroursodeoxycholate [extracellular space] + Reduced glutathione [cytosol] + Bicarbonate [cytosol] ⇌ Tauroursodeoxycholate [cytosol] + Reduced glutathione [extracellular space] + Bicarbonate [extracellular space]

74. Resistance-Nodulation-Cell Division (RND) TCDB:2.A.60.1.14 (r2178)
   Tauroursodeoxycholate [extracellular space] + Glutathionyl-leuc4 [cytosol] + Bicarbonate [cytosol] ⇌ Tauroursodeoxycholate [cytosol] + Glutathionyl-leuc4 [extracellular space] + Bicarbonate [extracellular space]

75. Resistance-Nodulation-Cell Division (RND) TCDB:2.A.60.1.14 (r2179)
   Tauroursodeoxycholate [extracellular space] + S-glutathionyl-2-4-dinitrobenzene [cytosol] + Bicarbonate [cytosol] ⇌ Tauroursodeoxycholate [cytosol] + S-glutathionyl-2-4-dinitrobenzene [extracellular space] + Bicarbonate [extracellular space]

76. Resistance-Nodulation-Cell Division (RND) TCDB:2.A.60.1.14 (r2210)
   S-glutathionyl-2-4-dinitrobenzene [cytosol] + Bicarbonate [cytosol] + Triiodothyronine [extracellular space] ⇌ S-glutathionyl-2-4-dinitrobenzene [extracellular space] + Bicarbonate [extracellular space] + Triiodothyronine [cytosol]

77. Resistance-Nodulation-Cell Division (RND) TCDB:2.A.60.1.14 (r2182)
   Glycoursodeoxycholate [extracellular space] + S-glutathionyl-2-4-dinitrobenzene [cytosol] + Bicarbonate [cytosol] ⇌ Glycoursodeoxycholate [cytosol] + S-glutathionyl-2-4-dinitrobenzene [extracellular space] + Bicarbonate [extracellular space]

78. Resistance-Nodulation-Cell Division (RND) TCDB:2.A.60.1.14 (r2148)
   Glycoursodeoxycholate [extracellular space] + Reduced glutathione [cytosol] + Bicarbonate [cytosol] ⇌ Glycoursodeoxycholate [cytosol] + Reduced glutathione [extracellular space] + Bicarbonate [extracellular space]

79. Resistance-Nodulation-Cell Division (RND) TCDB:2.A.60.1.14 (r2181)
   Glycoursodeoxycholate [extracellular space] + Glutathionyl-leuc4 [cytosol] + Bicarbonate [cytosol] ⇌ Glycoursodeoxycholate [cytosol] + Glutathionyl-leuc4 [extracellular space] + Bicarbonate [extracellular space]

80. Resistance-Nodulation-Cell Division (RND) TCDB:2.A.60.1.14 (r2183)
   Glycoursodeoxycholate [extracellular space] + S-glutathionyl-ethacrynic-acid [cytosol] + Bicarbonate [cytosol] ⇌ Glycoursodeoxycholate [cytosol] + S-glutathionyl-ethacrynic-acid [extracellular space] + Bicarbonate [extracellular space]

81. Resistance-Nodulation-Cell Division (RND) TCDB:2.A.60.1.14 (r2211)
   S-glutathionyl-ethacrynic-acid [cytosol] + Bicarbonate [cytosol] + Triiodothyronine [extracellular space] ⇌ S-glutathionyl-ethacrynic-acid [extracellular space] + Bicarbonate [extracellular space] + Triiodothyronine [cytosol]

82. Resistance-Nodulation-Cell Division (RND) TCDB:2.A.60.1.14 (r2186)
   Sulfoglycolithocholate(2-) [extracellular space] + S-glutathionyl-ethacrynic-acid [cytosol] + Bicarbonate [cytosol] ⇌ Sulfoglycolithocholate(2-) [cytosol] + S-glutathionyl-ethacrynic-acid [extracellular space] + Bicarbonate [extracellular space]

83. Resistance-Nodulation-Cell Division (RND) TCDB:2.A.60.1.14 (r2149)
   Sulfoglycolithocholate(2-) [extracellular space] + Reduced glutathione [cytosol] + Bicarbonate [cytosol] ⇌ Sulfoglycolithocholate(2-) [cytosol] + Reduced glutathione [extracellular space] + Bicarbonate [extracellular space]

84. Resistance-Nodulation-Cell Division (RND) TCDB:2.A.60.1.14 (r2184)
   Sulfoglycolithocholate(2-) [extracellular space] + Glutathionyl-leuc4 [cytosol] + Bicarbonate [cytosol] ⇌ Sulfoglycolithocholate(2-) [cytosol] + Glutathionyl-leuc4 [extracellular space] + Bicarbonate [extracellular space]

85. Resistance-Nodulation-Cell Division (RND) TCDB:2.A.60.1.14 (r2185)
   Sulfoglycolithocholate(2-) [extracellular space] + S-glutathionyl-2-4-dinitrobenzene [cytosol] + Bicarbonate [cytosol] ⇌ Sulfoglycolithocholate(2-) [cytosol] + S-glutathionyl-2-4-dinitrobenzene [extracellular space] + Bicarbonate [extracellular space]

86. Resistance-Nodulation-Cell Division (RND) TCDB:2.A.60.1.14 (r2188)
   2-[(4R)-4-[(1S,2S,5R,7R,10R,11S,14R,15R)-2,15-dimethyl-5-(sulfonatooxy)tetracyclo[8.7.0.0^{2,7}.0^{11,15}]heptadecan-14-yl]pentanamido]ethane-1-sulfonate [extracellular space] + S-glutathionyl-2-4-dinitrobenzene [cytosol] + Bicarbonate [cytosol] ⇌ 2-[(4R)-4-[(1S,2S,5R,7R,10R,11S,14R,15R)-2,15-dimethyl-5-(sulfonatooxy)tetracyclo[8.7.0.0^{2,7}.0^{11,15}]heptadecan-14-yl]pentanamido]ethane-1-sulfonate [cytosol] + S-glutathionyl-2-4-dinitrobenzene [extracellular space] + Bicarbonate [extracellular space]

87. Resistance-Nodulation-Cell Division (RND) TCDB:2.A.60.1.14 (r2150)
   2-[(4R)-4-[(1S,2S,5R,7R,10R,11S,14R,15R)-2,15-dimethyl-5-(sulfonatooxy)tetracyclo[8.7.0.0^{2,7}.0^{11,15}]heptadecan-14-yl]pentanamido]ethane-1-sulfonate [extracellular space] + Reduced glutathione [cytosol] + Bicarbonate [cytosol] ⇌ 2-[(4R)-4-[(1S,2S,5R,7R,10R,11S,14R,15R)-2,15-dimethyl-5-(sulfonatooxy)tetracyclo[8.7.0.0^{2,7}.0^{11,15}]heptadecan-14-yl]pentanamido]ethane-1-sulfonate [cytosol] + Reduced glutathione [extracellular space] + Bicarbonate [extracellular space]

88. Resistance-Nodulation-Cell Division (RND) TCDB:2.A.60.1.14 (r2187)
   2-[(4R)-4-[(1S,2S,5R,7R,10R,11S,14R,15R)-2,15-dimethyl-5-(sulfonatooxy)tetracyclo[8.7.0.0^{2,7}.0^{11,15}]heptadecan-14-yl]pentanamido]ethane-1-sulfonate [extracellular space] + Glutathionyl-leuc4 [cytosol] + Bicarbonate [cytosol] ⇌ 2-[(4R)-4-[(1S,2S,5R,7R,10R,11S,14R,15R)-2,15-dimethyl-5-(sulfonatooxy)tetracyclo[8.7.0.0^{2,7}.0^{11,15}]heptadecan-14-yl]pentanamido]ethane-1-sulfonate [cytosol] + Glutathionyl-leuc4 [extracellular space] + Bicarbonate [extracellular space]

89. Resistance-Nodulation-Cell Division (RND) TCDB:2.A.60.1.14 (r2189)
   2-[(4R)-4-[(1S,2S,5R,7R,10R,11S,14R,15R)-2,15-dimethyl-5-(sulfonatooxy)tetracyclo[8.7.0.0^{2,7}.0^{11,15}]heptadecan-14-yl]pentanamido]ethane-1-sulfonate [extracellular space] + S-glutathionyl-ethacrynic-acid [cytosol] + Bicarbonate [cytosol] ⇌ 2-[(4R)-4-[(1S,2S,5R,7R,10R,11S,14R,15R)-2,15-dimethyl-5-(sulfonatooxy)tetracyclo[8.7.0.0^{2,7}.0^{11,15}]heptadecan-14-yl]pentanamido]ethane-1-sulfonate [cytosol] + S-glutathionyl-ethacrynic-acid [extracellular space] + Bicarbonate [extracellular space]

90. Resistance-Nodulation-Cell Division (RND) TCDB:2.A.60.1.14 (r2192)
   S-glutathionyl-ethacrynic-acid [cytosol] + Sulfochenodeoxycholate [extracellular space] + Bicarbonate [cytosol] ⇌ S-glutathionyl-ethacrynic-acid [extracellular space] + Sulfochenodeoxycholate [cytosol] + Bicarbonate [extracellular space]

91. Resistance-Nodulation-Cell Division (RND) TCDB:2.A.60.1.14 (r2214)
   Reverse-triiodthyronine [extracellular space] + S-glutathionyl-ethacrynic-acid [cytosol] + Bicarbonate [cytosol] ⇌ Reverse-triiodthyronine [cytosol] + S-glutathionyl-ethacrynic-acid [extracellular space] + Bicarbonate [extracellular space]

92. Resistance-Nodulation-Cell Division (RND) TCDB:2.A.60.1.14 (r2212)
   Reverse-triiodthyronine [extracellular space] + Glutathionyl-leuc4 [cytosol] + Bicarbonate [cytosol] ⇌ Reverse-triiodthyronine [cytosol] + Glutathionyl-leuc4 [extracellular space] + Bicarbonate [extracellular space]

93. Resistance-Nodulation-Cell Division (RND) TCDB:2.A.60.1.14 (r2196)
   Reverse-triiodthyronine [extracellular space] + Reduced glutathione [cytosol] + Bicarbonate [cytosol] ⇌ Reverse-triiodthyronine [cytosol] + Reduced glutathione [extracellular space] + Bicarbonate [extracellular space]

94. Resistance-Nodulation-Cell Division (RND) TCDB:2.A.60.1.14 (r2213)
   Reverse-triiodthyronine [extracellular space] + S-glutathionyl-2-4-dinitrobenzene [cytosol] + Bicarbonate [cytosol] ⇌ Reverse-triiodthyronine [cytosol] + S-glutathionyl-2-4-dinitrobenzene [extracellular space] + Bicarbonate [extracellular space]

95. Organic anion transporter 5 Utilized transport (r2352)
   Reverse-triiodthyronine [extracellular space] ⇌ Reverse-triiodthyronine [cytosol]

96. Resistance-Nodulation-Cell Division (RND) TCDB:2.A.60.1.14 (r2191)
   S-glutathionyl-2-4-dinitrobenzene [cytosol] + Sulfochenodeoxycholate [extracellular space] + Bicarbonate [cytosol] ⇌ S-glutathionyl-2-4-dinitrobenzene [extracellular space] + Sulfochenodeoxycholate [cytosol] + Bicarbonate [extracellular space]

97. Resistance-Nodulation-Cell Division (RND) TCDB:2.A.60.1.14 (r2216)
   S-glutathionyl-2-4-dinitrobenzene [cytosol] + Bicarbonate [cytosol] + Prostaglandin E2 [extracellular space] ⇌ S-glutathionyl-2-4-dinitrobenzene [extracellular space] + Bicarbonate [extracellular space] + Prostaglandin E2 [cytosol]

98. Resistance-Nodulation-Cell Division (RND) TCDB:2.A.60.1.14 (r2483)
   S-glutathionyl-2-4-dinitrobenzene [extracellular space] + Bicarbonate [extracellular space] + Histamine extracellular [cytosol] ⇌ S-glutathionyl-2-4-dinitrobenzene [cytosol] + Bicarbonate [cytosol] + Histamine extracellular [extracellular space]

99. ATP-binding Cassette (ABC) TCDB:3.A.1.208.15 (r1532)
   S-glutathionyl-2-4-dinitrobenzene [cytosol] + ATP [cytosol] + H2O [cytosol] → S-glutathionyl-2-4-dinitrobenzene [extracellular space] + ADP [cytosol] + 2 H+ [cytosol] + Phosphate [cytosol]

100. Resistance-Nodulation-Cell Division (RND) TCDB:2.A.60.1.14 (r2486)
   S-glutathionyl-2-4-dinitrobenzene [extracellular space] + Bicarbonate [extracellular space] + Norepinephrine [cytosol] ⇌ S-glutathionyl-2-4-dinitrobenzene [cytosol] + Bicarbonate [cytosol] + Norepinephrine [extracellular space]

101. Resistance-Nodulation-Cell Division (RND) TCDB:2.A.60.1.14 (r2489)
   S-glutathionyl-2-4-dinitrobenzene [extracellular space] + Bicarbonate [extracellular space] + Serotonin [cytosol] ⇌ S-glutathionyl-2-4-dinitrobenzene [cytosol] + Bicarbonate [cytosol] + Serotonin [extracellular space]

102. Resistance-Nodulation-Cell Division (RND) TCDB:2.A.60.1.14 (r2492)
   S-glutathionyl-2-4-dinitrobenzene [extracellular space] + Acetylcholine [cytosol] + Bicarbonate [extracellular space] ⇌ S-glutathionyl-2-4-dinitrobenzene [cytosol] + Acetylcholine [extracellular space] + Bicarbonate [cytosol]

103. Resistance-Nodulation-Cell Division (RND) TCDB:2.A.60.1.5 (r2219)
   S-glutathionyl-2-4-dinitrobenzene [cytosol] + Arachidonic acid [extracellular space] + Bicarbonate [cytosol] ⇌ S-glutathionyl-2-4-dinitrobenzene [extracellular space] + Arachidonic acid [cytosol] + Bicarbonate [extracellular space]

104. Resistance-Nodulation-Cell Division (RND) TCDB:2.A.60.1.14 (r2495)
   S-glutathionyl-2-4-dinitrobenzene [extracellular space] + Dopamine [cytosol] + Bicarbonate [extracellular space] ⇌ S-glutathionyl-2-4-dinitrobenzene [cytosol] + Dopamine [extracellular space] + Bicarbonate [cytosol]

105. Resistance-Nodulation-Cell Division (RND) TCDB:2.A.60.1.5 (r2222)
   S-glutathionyl-2-4-dinitrobenzene [cytosol] + Bicarbonate [cytosol] + Leukotriene C4 ER [extracellular space] ⇌ S-glutathionyl-2-4-dinitrobenzene [extracellular space] + Bicarbonate [extracellular space] + Leukotriene C4 ER [cytosol]

106. Resistance-Nodulation-Cell Division (RND) TCDB:2.A.60.1.5 (r2225)
   S-glutathionyl-2-4-dinitrobenzene [cytosol] + Estrone 3-sulfate [extracellular space] + Bicarbonate [cytosol] ⇌ S-glutathionyl-2-4-dinitrobenzene [extracellular space] + Estrone 3-sulfate [cytosol] + Bicarbonate [extracellular space]

107. Resistance-Nodulation-Cell Division (RND) TCDB:2.A.60.1.5 (r2228)
   S-glutathionyl-2-4-dinitrobenzene [cytosol] + Dehydroepiandrosterone sulfate [extracellular space] + Bicarbonate [cytosol] ⇌ S-glutathionyl-2-4-dinitrobenzene [extracellular space] + Dehydroepiandrosterone sulfate [cytosol] + Bicarbonate [extracellular space]

108. Resistance-Nodulation-Cell Division (RND) TCDB:2.A.60.1.5 (r2231)
   S-glutathionyl-2-4-dinitrobenzene [cytosol] + Bilirubin beta-diglucuronide [extracellular space] + Bicarbonate [cytosol] ⇌ S-glutathionyl-2-4-dinitrobenzene [extracellular space] + Bilirubin beta-diglucuronide [cytosol] + Bicarbonate [extracellular space]

109. Resistance-Nodulation-Cell Division (RND) TCDB:2.A.60.1.5 (r2234)
   S-glutathionyl-2-4-dinitrobenzene [cytosol] + Bicarbonate [cytosol] + Leukotriene D4 ER [extracellular space] ⇌ S-glutathionyl-2-4-dinitrobenzene [extracellular space] + Bicarbonate [extracellular space] + Leukotriene D4 ER [cytosol]

110. Resistance-Nodulation-Cell Division (RND) TCDB:2.A.60.1.5 (r2240)
   Thromboxane-b2 [extracellular space] + S-glutathionyl-2-4-dinitrobenzene [cytosol] + Bicarbonate [cytosol] ⇌ Thromboxane-b2 [cytosol] + S-glutathionyl-2-4-dinitrobenzene [extracellular space] + Bicarbonate [extracellular space]

111. Organic anion transporter 5 Utilized transport (r2347)
   Thromboxane-b2 [extracellular space] ⇌ Thromboxane-b2 [cytosol]

112. Resistance-Nodulation-Cell Division (RND) TCDB:2.A.60.1.5 (r2200)
   Thromboxane-b2 [extracellular space] + Reduced glutathione [cytosol] + Bicarbonate [cytosol] ⇌ Thromboxane-b2 [cytosol] + Reduced glutathione [extracellular space] + Bicarbonate [extracellular space]

113. Resistance-Nodulation-Cell Division (RND) TCDB:2.A.60.1.5 (r2239)
   Thromboxane-b2 [extracellular space] + Glutathionyl-leuc4 [cytosol] + Bicarbonate [cytosol] ⇌ Thromboxane-b2 [cytosol] + Glutathionyl-leuc4 [extracellular space] + Bicarbonate [extracellular space]

114. Resistance-Nodulation-Cell Division (RND) TCDB:2.A.60.1.5 (r2241)
   Thromboxane-b2 [extracellular space] + S-glutathionyl-ethacrynic-acid [cytosol] + Bicarbonate [cytosol] ⇌ Thromboxane-b2 [cytosol] + S-glutathionyl-ethacrynic-acid [extracellular space] + Bicarbonate [extracellular space]

115. Resistance-Nodulation-Cell Division (RND) TCDB:2.A.60.1.14 (r2484)
   S-glutathionyl-ethacrynic-acid [extracellular space] + Bicarbonate [extracellular space] + Histamine extracellular [cytosol] ⇌ S-glutathionyl-ethacrynic-acid [cytosol] + Bicarbonate [cytosol] + Histamine extracellular [extracellular space]

116. ATP-binding Cassette (ABC) TCDB:3.A.1.208.15 (r1533)
   S-glutathionyl-ethacrynic-acid [cytosol] + ATP [cytosol] + H2O [cytosol] → S-glutathionyl-ethacrynic-acid [extracellular space] + ADP [cytosol] + 2 H+ [cytosol] + Phosphate [cytosol]

117. Resistance-Nodulation-Cell Division (RND) TCDB:2.A.60.1.14 (r2217)
   S-glutathionyl-ethacrynic-acid [cytosol] + Bicarbonate [cytosol] + Prostaglandin E2 [extracellular space] ⇌ S-glutathionyl-ethacrynic-acid [extracellular space] + Bicarbonate [extracellular space] + Prostaglandin E2 [cytosol]

118. Resistance-Nodulation-Cell Division (RND) TCDB:2.A.60.1.14 (r2487)
   S-glutathionyl-ethacrynic-acid [extracellular space] + Bicarbonate [extracellular space] + Norepinephrine [cytosol] ⇌ S-glutathionyl-ethacrynic-acid [cytosol] + Bicarbonate [cytosol] + Norepinephrine [extracellular space]